A lipid-related gene of Arabidopsis thaliana (LIPID MAPS Proteome Database).

Summary: encodes a peroxisomal adenine nucleotide transporter, involved in fatty acid beta-oxidation during early stage of postgerminative growth.
Biophysicochemical Properties: Kinetic parameters: KM=83 uM for ATP {ECO:0000269 PubMed:19073763};
Function: Peroxisomal adenine nucleotide transporter catalyzing the counterexchange of ATP with AMP. ATP is needed by reactions that generate acyl-CoA for peroxisomal fatty acid beta-oxidation during postgerminative growth. Required for the beta-oxidation reactions involved in auxin biosynthesis and for the conversion of seed-reserved triacylglycerols into sucrose that is necessary for growth before the onset of photosynthesis. {ECO:0000269 PubMed:19073762, ECO:0000269 PubMed:19073763}.
Similarity: Belongs to the mitochondrial carrier (TC 2.A.29) family. {ECO:0000305}.
Similarity: Contains 3 Solcar repeats. {ECO:0000255 PROSITE- ProRule:PRU00282}.
Subcellular Location: Peroxisome membrane {ECO:0000269 PubMed:19073762, ECO:0000269 PubMed:19073763}; Multi- pass membrane protein {ECO:0000269 PubMed:19073762, ECO:0000269 PubMed:19073763}.
Tissue Specificity: Expressed in stamens, pollen grains, seeds, leaves, cotyledons, roots, stems, flowers, hypocotyls and siliques. {ECO:0000269 PubMed:19073763}.
GO function: ADP transmembrane transporter activity (IDA); antiporter activity (IEA); ATP transmembrane transporter activity (IDA)
GO process: ADP transport (IDA); ATP transport (IDA); fatty acid beta-oxidation (IMP); indolebutyric acid metabolic process (IMP); seedling development (IGI)
GO component: integral component of membrane (IEA); peroxisome (IDA)
Domains: Mitochondrial carrier domain; Mitochondrial substrate/solute carrier

This is PNC1, peroxisomal adenine nucleotide carrier 1 (Arabidopsis thaliana).